Category: CONOTRUNCAL HEART MALFORMATIONS (disorder)
Organism: Homo sapiens
Source: DisGeNet, disease

Members (7):
CFC1, GATA6, GDF1, NKX2-5, NKX2-6, TBX1, ZFPM2